Organism: Homo sapiens
Source: PhosphoSitePlus regulatory sites

Modified sites with a known effect (1):
- K373 acetylation: KRMMEIAkAMRLKIS | domain RNA_pol_I_A49 | function: molecular association, regulation | process: transcription, inhibited | other binding: DNA (disrupted) | note: hypoacetylation promotes Pol I transcription | PMID 24207024

Protein: POLR1E (RNA polymerase I subunit E)
Protein type: Nucleolus; Nucleotide Metabolism - purine; Nucleotide Metabolism - pyrimidine
UniProt: Q9GZS1
